PRMT1 complex
Homo sapiens, CORUM

PRMT1 (protein-arginine methyltransferase) formes distinct homo-oligomeric complexes, including a dimer and tetramer.

Functions: nucleus; protein methylation; protein hydroxylation
Purification: anti tag coimmunoprecipitation; cosedimentation through density gradient
Reference: PMID 11152681

Subunits (1):
- PRMT1 (protein arginine methyltransferase 1): Protein arginine N-methyltransferase 1; 2 copies
